Compound: (+)-12-(2-Cyclopenten-1-yl)-2-dodecanone
KEGG compound C15464

Properties:
Formula: C17H30O
Exact mass: 250.2297
Mol weight: 250.42

Cross-references:
PubChem: 17396461
ChEBI: 79961
J-GLOBAL: J2.794.504J
